Caption: Metabolic pathway of equine estrogens.
Paper: Quantitative detection of 4-hydroxyequilenin–DNA adducts in mammalian cells using an immunoassay with a novel monoclonal antibody. Yumiko Okahashi, et al. Nucleic Acids Res. 2010 Jul;38(12):e133-e133. PMC2896538, F1
Pathway figure: Metabolic pathway of equine estrogens
